MNXR163005: Efflux of Torasemide-M3 into hepatic vein

Reaction: chloride [side 1] + 4'-hydroxy torasemide [side 2] = chloride [side 2] + 4'-hydroxy torasemide [side 1]
Mass and charge balanced. Transport between compartments.

The same reaction in each source database:
- BiGG TMDM3OATt (Efflux of Torasemide-M3 into hepatic vein): Chloride [cytosol] + Torasemide-M3 [extracellular] = Chloride [extracellular] + Torasemide-M3 [cytosol]
